RPL31B (SGD:S000004398)
GO-CAM causal activity model. Organism: Saccharomyces cerevisiae S288C.

Annotated activities:
- RPL31B acts in regulation of translational fidelity [mutant phenotype: PMID 18829863]
- RPL31B acts in cytoplasmic translation [direct assay: PMID 18782943]
- RPL31B has structural constituent of ribosome [direct assay: PMID 18782943]
Other statements:
- RPL31B (part of cytosolic large ribosomal subunit) [direct assay: PMID 18782943]